Ortholog: Quaranjavirus polymerase basic protein 2
KEGG ortholog K26281
Symbol: PB2
